Variant: DST mutation
KEGG variant 667v1, Homo sapiens
Type: Loss of function
Gene: DST  dystonin isoform 1e precursor

## Variations
mutations; OmimVar: 113810

## Networks
Cytoskeleton in neurons (nt06541)

## Diseases
Hereditary sensory and autonomic neuropathy (H00265)
Epidermolysis bullosa simplex (H00584)

## References
Manganelli F et al. Novel mutations in dystonin provide clues to the pathomechanisms of HSAN-VI. Neurology 88:2132-2140 (2017) doi:10.1212/WNL.0000000000003992
Groves RW et al. A homozygous nonsense mutation within the dystonin gene coding for the coiled-coil domain of the epithelial isoform of BPAG1 underlies a new subtype of  autosomal recessive epidermolysis bullosa simplex. J Invest Dermatol 130:1551-7 (2010) doi:10.1038/jid.2010.19
